A drug group

[Class]
* Cardiovascular agent

Name of this drug group: Neprilysin inhibitor
KEGG drug group DG03345

[Members]
* D10225  Sacubitril (JAN/USAN/INN)
* D01070  Candoxatril (JAN/USAN/INN)
* D01970  Omapatrilat (JAN/USAN/INN)
* D03349  Candoxatrilat (USAN/INN)
* D03929  Ecadotril (USAN/INN)
* D08464  Racecadotril (INN)
